ADH1B (Alcohol dehydrogenase 1B, P00325), Homo sapiens

Lipid metabolism enzyme curated in SwissLipids (SLP:000001880). Curated reactions: 2.

1. 1 all-trans-4-hydroxyretinol + 1 NAD+ => 1 NADH + 1 all-trans-4-hydroxyretinal + 1 H+ (RHEA:55937)
2. NAD+ + all-trans-retinol => H+ + NADH + all-trans-retinal (RHEA:21285)